pspABCDE
Escherichia coli K-12 MG1655, RegulonDB 14.5

Location: 1368079-1370003, forward strand
Promoter sequences: the transcription start is the capital letter

Genes in order:
1. pspA (b1304): phage shock protein A
2. pspB (b1305): phage shock protein B
3. pspC (b1306): phage shock protein C
4. pspD (b1307): phage shock protein D
5. pspE (b1308): thiosulfate sulfurtransferase PspE

Transcription units:
- pspE, from promoter pspEp. Unrated evidence, PMID 31253770.
- pspB, pspC, pspD, pspE, from promoter pspBp. Weak evidence.
- pspA, pspB, pspC, pspD, pspE, from promoter pspAp (sigma54), start -41 from pspA, sequence aatcagatctttataaatcaaaaagataaaaaattggcacgcaaattgtattaacagttcAgcaggacaatcctgaacgca; activated by PspF, IHF. Strong evidence, PMID 18710431, 1712397, 7596833, 8606168, 21059793, 32415118, 28644990, 23421615, 22830299.
